Pathway figure: Biosynthetic pathway for alanine
Paper: Overexpression of Genes Encoding Glycolytic Enzymes in Corynebacterium glutamicum Enhances Glucose Metabolism and Alanine Production under Oxygen Deprivation Conditions. Shogo Yamamoto, et al. Appl Environ Microbiol. 2012 Jun;78(12):4447-4457. PMC3370556, F1

Caption: Biosynthetic pathway for alanine. Endogenous gapA, pyk, pfk, and pgi genes (in black boxes) were chromosomally integrated. Alanine dehydrogenase gene, alaD, from L. sphaericus was overexpressed via expression plasmid (white box). The genes ldhA and ppc were deleted (crossed bars) from chromosomal DNA of C. glutamicum. Relevant reactions are represented by the names of the genes coding for the enzymes as follows: pts, phosphoenolpyruvate:carbohydrate phosphotransferase system; glk, glucokinase; pgi, glucose-6-phosphate isomerase; pfk, phosphofructokinase; ald, fructose-1,6-biphosphate aldolase; gapA, glyceraldehyde-3-phosphate dehydrogenase; tpi, triosephosphate isomerase; pgk, phosphoglycerate kinase; pgm, phosphoglycerate mutase; eno, enolase; pyk, pyruvate kinase; alaD, alanine dehydrogenase; ldhA, lactate dehydrogenase; ppc, phosphoenolpyruvate carboxylase. Abbreviations: Glucose-6P, glucose-6-phosphate; Fructose-6P, fructose-6-phosphate; Fructose-1,6BP, fructose-1,6-bisphosphate; Glyceraldehyde-3P, glyceraldehyde-3-phosphate; Dihydroxyacetone-P, dihydroxyacetone phosphate; Glycerate-1,3BP, glycerate-1,3-bisphosphate; Glycerate-3P, glycerate-3-phosphate; Glycerate-2P, glycerate-2-phosphate; Glucono-1,5-lactone-6P, glucono-1,5-lactone-6-phosphate; Ribulose-5P, ribulose-5-phosphate; Ribose-5P, ribose-5-phosphate; Xylulose-5P, xylulose-5-phosphate; Sedoheptulose-7P, sedoheptulose-7-phosphate; Erythrose-4P, erythrose-4-phosphate.
